Relations of Homo sapiens IMPDH2 in HumanCyc, through Pathway Commons
The pairs below are inferred automatically from reactions and complexes. Any citations are for those, not for the pair itself.

IMPDH2 catalyses a step that follows the step catalysed by ADAL [PMID 7763314, 7903306, 21755941, 32144205]; AMPD1 [PMID 1400401, 1429593, 2345176, 7763314, 7903306, 9857047 and 1 more]; AMPD2 [PMID 1400401, 1429593, 2345176, 7646062, 7763314, 7903306 and 3 more]; AMPD3 [PMID 1400401, 1429593, 2345176, 7763314, 7903306, 9857047 and 1 more].